Regulated entity: CCT2
Type: protein
Organism: Homo sapiens
Identifier: P78371
Protein name: T-complex protein 1 subunit beta

Curated causal relations that act on it:
RPS6K (protein family: RPS6KA5, RPS6KA4, RPS6KA3, RPS6KA2, RPS6KA1) up-regulates CCT2 by phosphorylation at Ser260 (GSRVRVDsTAKVAEI).
  Evidence (PMID 21440620; Homo sapiens): Furthermore, both the s260a and s260d mutants showed a decreased folding capacity as compared to cells expressing the wild-type cct_ subunit ( fig.?_5e), suggesting that a cyclic phosphorylation of the s260 site by s6k1 is likely to be important for chaperonin function and that mutation of this site interferes with this process.

RPS6KA1 (Ribosomal protein S6 kinase alpha-1) up-regulates CCT2 by phosphorylation at Ser260 (GSRVRVDsTAKVAEI).
  Evidence (PMID 21440620; Homo sapiens): Furthermore, both the s260a and s260d mutants showed a decreased folding capacity as compared to cells expressing the wild-type cct_ subunit ( fig.?_5e), suggesting that a cyclic phosphorylation of the s260 site by s6k1 is likely to be important for chaperonin function and that mutation of this site interferes with this process.

AKT (protein family: AKT1, AKT2, AKT3) acts, with unknown effect, on CCT2 by phosphorylation at Ser260 (GSRVRVDsTAKVAEI).
  Evidence (PMID 19332537; Homo sapiens): Furthermore, ha-tagged akt can phosphorylate gst-cct_ protein in vitro

AKT1 (RAC-alpha serine/threonine-protein kinase) acts, with unknown effect, on CCT2 by phosphorylation at Ser260 (GSRVRVDsTAKVAEI).
  Evidence (PMID 19332537; Homo sapiens): Furthermore, ha-tagged akt can phosphorylate gst-cct_ protein in vitro

RPS6KB1 (Ribosomal protein S6 kinase beta-1) acts, with unknown effect, on CCT2 by phosphorylation at Ser260 (GSRVRVDsTAKVAEI).
  Evidence (PMID 19332537; Homo sapiens): Mass spectrometry and mutagenesis analysis revealed that rsk and s6k1 phosphorylate cct_ ser-260 in vitro and in intact cells